Reactions with no subsystem in Escherichia coli (part 4 of 7)
Subsystem of Kim2021 - Development of a Genome-Scale Metabolic Model and Phenome Analysis of the Probiotic Escherichia coli Strain Nissle 1917 (BioModels BIOMD0000001062), a genome-scale metabolic model of Escherichia coli. It holds 896 reactions and 480 genes.

- Sulfate + ATP + GTP + H2O → Adenosine 5'-phosphosulfate + GDP + Phosphate + Diphosphate in the cytosol. Sulfate adenyltransferase (EC 2.7.7.4), encoded by cysD [ECOLIN_RS15385] and cysN [ECOLIN_RS15380].
- 1-deoxy-D-xylulose + ATP → ADP + 1-deoxy-D-xylulose 5-phosphate + H+ in the cytosol. 1-Deoxy-D-xylulose kinase (EC 2.7.1), encoded by xylB [ECOLIN_RS20385].
- 1-deoxy-D-xylulose 5-phosphate + Nicotinamide adenine dinucleotide + O-Phospho-4-hydroxy-L-threonine → CO2 + 2 H2O + H+ + Nicotinamide adenine dinucleotide - reduced + Pyridoxine 5'-phosphate + Phosphate in the cytosol. Pyridoxine 5'-phosphate synthase, encoded by pdxJ [ECOLIN_RS14515] and pdxA [ECOLIN_RS00290].
- Nicotinamide adenine dinucleotide + Pyridoxine 5'-phosphate → H+ + Nicotinamide adenine dinucleotide - reduced + Pyridoxal 5'-phosphate in the cytosol. Pyridoxine 5'-phosphate oxidase (anaerboic, no gene assigned.
- ATP + L-Cysteine + 1-deoxy-D-xylulose 5-phosphate + L-Tyrosine → 4-Hydroxy-benzyl alcohol + 4-Methyl-5-(2-phosphoethyl)-thiazole + L-Alanine + AMP + CO2 + H2O + H+ + Diphosphate in the cytosol. Thiazole phosphate synthesis, encoded by iscS [ECOLIN_RS14365] and thiF [ECOLIN_RS23030] and thiH [ECOLIN_RS23015] and thiG [ECOLIN_RS23020] and thiI [ECOLIN_RS02550] and thiS [ECOLIN_RS23025].
- L-Malate + Ubiquinone-8 → Oxaloacetate + Ubiquinol-8 in the cytosol. Malate dehydrogenase (ubiquinone 8 as acceptor), encoded by mqo [ECOLIN_RS12910].
- Sn-Glycero-3-phospho-1-inositol + H2O → Myo-Inositol + Glycerol 3-phosphate + H+ in the cytosol. Glycerophosphodiester phosphodiesterase (Glycerophosphoinositol) (EC 3.1.4.44), encoded by ugpQ [ECOLIN_RS19725].
- P1,P5-Bis(5'-adenosyl) pentaphosphate + H2O → ADP + ATP + 2 H+ in the cytosol. Ap5A hydrolase (EC 3.6.1.61), encoded by apaH [ECOLIN_RS00275].
- H+ + Nicotinamide adenine dinucleotide - reduced + Ubiquinone-8 → Nicotinamide adenine dinucleotide + Ubiquinol-8 in the cytosol. NADH dehydrogenase (ubiquinone-8 ), encoded by ndh [ECOLIN_RS06400] or kefF [ECOLIN_RS00250] or yieF [ECOLIN_RS21380] or wrbA [ECOLIN_RS05235].
- Thiamin + ATP → ADP + H+ + Thiamin monophosphate in the cytosol. Thiamine kinase (EC 2.7.1.89), encoded by thiK [ECOLIN_RS06385].
- AMP + GTP ⇌ ADP + GDP in the cytosol. Adentylate kinase (GTP) (EC 2.7.4.10, 2.7.4.4), encoded by adk [ECOLIN_RS02815].
- Arbutin 6-phosphate + H2O → Hydroquinone + D-Glucose 6-phosphate in the cytosol. Arbutin 6-phosphate glucohydrolase (EC 3.2.1.86), encoded by bglA [ECOLIN_RS16160] or bglB [ECOLIN_RS21415].
- D-Glucose 6-phosphate + Nicotinamide adenine dinucleotide phosphate ⇌ 6-phospho-D-glucono-1,5-lactone + H+ + Nicotinamide adenine dinucleotide phosphate - reduced in the cytosol. Glucose 6-phosphate dehydrogenase (EC 1.1.1.363, 1.1.1.49), encoded by zwf [ECOLIN_RS10315].
- D-Glucose 6-phosphate + UDPglucose → H+ + Alpha,alpha'-Trehalose 6-phosphate + UDP in the cytosol. Alpha,alpha-trehalose-phosphate synthase (UDP-forming) (EC 2.4.1.15), encoded by otsA [ECOLIN_RS10810].
- D-Glucose 6-phosphate + H2O → D-Glucose + Phosphate in the cytosol. Glucose-6-phosphate phosphatase (EC 3.1.3.9, 3.1.3.58), encoded by ybiV [ECOLIN_RS04375] or yigL [ECOLIN_RS21965] or hxpA [ECOLIN_RS13310].
- D-biotin d-sulfoxide + H+ + Nicotinamide adenine dinucleotide - reduced → Biotin + H2O + Nicotinamide adenine dinucleotide in the cytosol. Biotin sulfoxide reductase, encoded by bisC [ECOLIN_RS20320].
- P1,P4-Bis(5'-guanosyl) tetraphosphate + H2O → 2 GDP + 2 H+ in the cytosol. Gp4G hydrolase, encoded by apaH [ECOLIN_RS00275].
- 2 Superoxide anion + 2 H+ → Hydrogen peroxide + O2 in the periplasm. Superoxide dismutase (EC 1.15.1.1), encoded by sodC [ECOLIN_RS09180].
- Myo-Inositol hexakisphosphate + 6 H2O → Myo-Inositol + 6 Phosphate in the periplasm. Phytase (periplasm), encoded by appA [ECOLIN_RS05155].
- Phosphonate + H2O → Hydrogen + Phosphate in the periplasm. Phosphonate hydrogenase (periplasm), encoded by phoA [ECOLIN_RS02330].
- ATP + D-Glycero-D-manno-heptose 7-phosphate → ADP + D-Glycero-D-manno-heptose 1,7-bisphosphate + H+ in the cytosol. D-glycero-D-manno-heptose 7-phosphate kinase, encoded by hldE [ECOLIN_RS17615].
- D-Glycero-D-manno-heptose 1,7-bisphosphate + H2O → D-Glycero-D-manno-heptose 1-phosphate + Phosphate in the cytosol. D-glycero-D-manno-heptose 1,7-bisphosphate phosphatase, encoded by gmhB [ECOLIN_RS26745].
- GTP + H2O → 2-Amino-4-hydroxy-6-(erythro-1,2,3-trihydroxypropyl)dihydropteridine triphosphate + Formate + H+ in the cytosol. GTP cyclohydrolase I (EC 3.5.4.16), encoded by folE [ECOLIN_RS12600].
- 2-Amino-4-hydroxy-6-(erythro-1,2,3-trihydroxypropyl)dihydropteridine triphosphate ⇌ Dihydromonapterin-triphosphate in the cytosol. Dihydroneopterin triphosphate 2'-epimerase (EC 5.1.99.), encoded by folX [ECOLIN_RS13365].
- Isethionic acid + Reduced FMN + O2 → Glycolaldehyde + FMN + H2O + H+ + Sulfite in the cytosol. FMNH2-dependent monooxygenase (EC 1.14.14.5), encoded by ssuD [ECOLIN_RS04950].
- Ethanesulfonate + Reduced FMN + O2 → Acetaldehyde + FMN + H2O + H+ + Sulfite in the cytosol. FMNH2-dependent monooxygenase (ethanesulfonate), encoded by ssuD [ECOLIN_RS04950].
- Butanesulfonate + Reduced FMN + O2 → Butanal + FMN + H2O + H+ + Sulfite in the cytosol. FMNH2-dependent monooxygenase (butanesulfonate) (EC 1.14.14.5), encoded by ssuD [ECOLIN_RS04950].
- Butanal + H2O + Nicotinamide adenine dinucleotide → Butyrate (n-C4:0) + 2 H+ + Nicotinamide adenine dinucleotide - reduced in the cytosol. Aldehyde dehydrogenase (butanal, NAD), no gene assigned.
- L-alanine-D-glutamate ⇌ L-alanine-L-glutamate in the cytosol. L-alanyl-gamma-glutamate epimerase (EC 5.1.1.20), encoded by ycjG [ECOLIN_RS07955].
- L-alanine-L-glutamate + H2O → L-Alanine + L-Glutamate in the cytosol. L-alanyl-gamma-L-glutamate peptidase (EC 3.4.13.18), encoded by pepD [ECOLIN_RS01800].
- 2 Fe(III)hydroxamate + Reduced FMN → 2 Fe(III)hydoxamate, unloaded + 2 Fe2+ + FMN + 2 H+ in the cytosol. Fe(III)hydroxamate reductase, no gene assigned.
- L-Lactate + Ubiquinone-8 → Pyruvate + Ubiquinol-8 in the cytosol. L-Lactate dehydrogenase (ubiquinone) (EC 1.1.2.3), encoded by (ykgG [ECOLIN_RS02010] and ykgE [ECOLIN_RS02000] and ykgF [ECOLIN_RS02005]) or lldD [ECOLIN_RS20580].
- Sulfoacetate + Reduced FMN + O2 → FMN + Glyoxylate + H2O + H+ + Sulfite in the cytosol. FMNH2-dependent monooxygenase (sulfoacetate), encoded by ssuD [ECOLIN_RS04950].
- Mercaptopyruvate + Hydrogen cyanide → H+ + Pyruvate + Thiocyanate in the cytosol. 3-mercaptopyruvate sulfurtransferase (EC 2.8.1.2), encoded by sseA [ECOLIN_RS14320].
- Core oligosaccharide lipid A + Hexadecanoate (n-C16:0) + H+ → Hepta-acylated core oligosaccharide lipid A (E. coli) + H2O in the extracellular space. Core oligosaccharide lipid A:hexadecanoate transferase (n-C16:0) (extracellular membrane), encoded by pagP [ECOLIN_RS03395].
- Inner core oligosaccharide lipid A (E coli) + UDPglucose → Glucosyl-inner core oligosaccharide lipid A + H+ + UDP in the cytosol. Glucosyltransferase I (LPS core synthesis), encoded by waaG [ECOLIN_RS20695].
- KDO(2)-lipid (A) + H+ + Hexadecanoate (n-C16:0) → Hepta-acylated KDO(2)-lipid (A) + H2O in the extracellular space. Lipid A:hexadecanoate transferase (n-C16:0) (extracellular membrane), encoded by pagP [ECOLIN_RS03395].
- 2 Undecaprenyl-diphospho N-acetylglucosamine-N-acetylmannosaminuronate-N-acetamido-4,6-dideoxy-D-galactose → (enterobacterial common antigen)x2 undecaprenyl-diphosphate + Undecaprenyl diphosphate + H+ in the periplasm. Enterobacterial common antigen polymerase (periplasm), encoded by wzzE [ECOLIN_RS21730] and wzyE [ECOLIN_RS21775].
- (enterobacterial common antigen)x2 undecaprenyl-diphosphate + Undecaprenyl-diphospho N-acetylglucosamine-N-acetylmannosaminuronate-N-acetamido-4,6-dideoxy-D-galactose → (enterobacterial common antigen)x3 undecaprenyl-diphosphate + H+ + Undecaprenyl diphosphate in the periplasm. Enterobacterial common antigen polymerase (periplasm), encoded by wzzE [ECOLIN_RS21730] and wzyE [ECOLIN_RS21775].
- (enterobacterial common antigen)x3 undecaprenyl-diphosphate + Undecaprenyl-diphospho N-acetylglucosamine-N-acetylmannosaminuronate-N-acetamido-4,6-dideoxy-D-galactose → (enterobacterial common antigen)x4 undecaprenyl-diphosphate + H+ + Undecaprenyl diphosphate in the periplasm. Enterobacterial common antigen polymerase (periplasm), encoded by wzzE [ECOLIN_RS21730] and wzyE [ECOLIN_RS21775].
- H2O + Undecaprenyl diphosphate → Undecaprenyl phosphate + H+ + Phosphate in the periplasm. Undecaprenyl-diphosphatase (periplasm), encoded by pgpB [ECOLIN_RS07715] or bacA [ECOLIN_RS17655] or ybjG [ECOLIN_RS04470].
- Core oligosaccharide lipid A + Undecaprenyl diphosphate → Core oligosaccharide lipid A diphosphate + Undecaprenyl phosphate in the periplasm. Lipid A core kinase (periplasm), encoded by lpxT [ECOLIN_RS12715].
- Flavin adenine dinucleotide reduced + 2 Fe-enterobactin → 2 Enterochelin + Flavin adenine dinucleotide oxidized + 2 Fe2+ + 2 H+ in the cytosol. Fe-enterobactin reduction (Fe(III)-unloading), no gene assigned.
- Enterochelin + 3 H2O → 3 2,3-dihydroxybenzoylserine + 3 H+ in the cytosol. Enterochelin Esterase (EC 3.1.1), encoded by fes [ECOLIN_RS03210].
- 2,3-dihydroxybenzoylserine + H2O → 2,3-Dihydroxybenzoate + L-Serine in the cytosol. 2,3-dihydroxybenzoylserine hydrolase, no gene assigned.
- 2,3-Dihydroxybenzoate + ATP + H+ → (2,3-Dihydroxybenzoyl)adenylate + Diphosphate in the cytosol. 2,3-dihydroxybenzoate adenylate synthase (EC 2.7.7.58), encoded by entE [ECOLIN_RS03260].
- 3 (2,3-Dihydroxybenzoyl)adenylate + 3 L-seryl-AMP → Enterochelin + 6 AMP + 9 H+ in the cytosol. Enterochelin synthase, encoded by entD [ECOLIN_RS03195].
- Enterochelin + H2O → 2-3-dihydroxybenzoylserine trimer in the cytosol. Enterobactin hydrolase, encoded by fes [ECOLIN_RS03210].
- Enterochelin + UDPglucose → Enterobactin monoglycosylated + H+ + UDP in the cytosol. Glycosyl transferase, encoded by C_RS05885 [ECOLIN_RS05760].
- Enterobactin monoglycosylated + UDPglucose → H+ + Salmochelin-S4 + UDP in the cytosol. Glycosyl transferase, encoded by C_RS05885 [ECOLIN_RS05760].
- ATP + H+ + L-Serine ⇌ Diphosphate + L-seryl-AMP in the cytosol. (L-seryl)adenylate synthase, encoded by entF [ECOLIN_RS03220].
- Nicotinamide adenine dinucleotide phosphate + L-Serine ⇌ 2-Aminomalonate semialdehyde + H+ + Nicotinamide adenine dinucleotide phosphate - reduced in the cytosol. L-serine dehydrogenase (EC 1.1.1.276), encoded by ydfG [ECOLIN_RS08810].
- Nicotinamide adenine dinucleotide phosphate + D-Serine ⇌ 2-Aminomalonate semialdehyde + H+ + Nicotinamide adenine dinucleotide phosphate - reduced in the cytosol. D-serine dehydrogenase, encoded by ydfG [ECOLIN_RS08810].
- TRNA(SeCys) + ATP + L-Serine → AMP + Diphosphate + L-Seryl-tRNA(Sec) in the cytosol. Seryl-tRNA synthetase (selenocystein) (EC 6.1.1.11), encoded by C_RS04875 [ECOLIN_RS04750].
- 2 Nitric oxide + Nicotinamide adenine dinucleotide phosphate - reduced + 2 O2 → H+ + Nicotinamide adenine dinucleotide phosphate + 2 Nitrate in the cytosol. Nitric oxide dioxygenase (EC 1.14.12.17), encoded by hmp [ECOLIN_RS14445].
- Beta D-Galactose → D-Galactose in the periplasm. Aldose-1-epimerase (EC 5.1.3.3), encoded by galM [ECOLIN_RS04025].
- Undecaprenyl phosphate-4-amino-4-deoxy-L-arabinose + Core oligosaccharide lipid A → 4-Amino-4-deoxy-L-arabinose modified core oligosaccharide lipid A + Undecaprenyl phosphate in the periplasm. 4-amino-4-deoxy-L-arabinotransferase (LPS lipid A modification, periplasmic face of membrane)), encoded by arnT [ECOLIN_RS13145].
- Nicotinamide adenine dinucleotide - reduced + 2 Nitric oxide + 2 O2 → H+ + Nicotinamide adenine dinucleotide + 2 Nitrate in the cytosol. Nitric oxide dioxygenase (EC 1.14.12.17), encoded by hmp [ECOLIN_RS14445].
- N-Acetyl-D-glucosamine(anhydrous)N-Acetylmuramyl-tetrapeptide + H2O → L-alanine-D-glutamate-meso-2,6-diaminoheptanedioate-D-alanine + N-Acetyl-D-glucosamine(anhydrous)N-Acetylmuramic acid in the cytosol. N-Acetyl-D-glucosamine(anhydrous)N-Acetylmuramyl-tetrapeptide amidase, encoded by ampD [ECOLIN_RS00590].
- L-alanine-D-glutamate-meso-2,6-diaminoheptanedioate-D-alanine + H2O → L-alanine-D-glutamate-meso-2,6-diaminoheptanedioate + D-Alanine in the cytosol. Tetrapeptide L,D-carboxypeptidase, encoded by ldcA [ECOLIN_RS07200].
- L-alanine-D-glutamate-meso-2,6-diaminoheptanedioate + ATP + UDP-N-acetylmuramate → ADP + H+ + Phosphate + UDP-N-acetylmuramoyl-L-alanyl-D-gamma-glutamyl-meso-2,6-diaminopimelate in the cytosol. UDP-N-acetylmuramate:L-alanyl-gamma-D-glutamyl-meso-diaminopimelate ligase, encoded by mpl [ECOLIN_RS24560].
- D-Alanine + Flavin adenine dinucleotide oxidized + H2O → Flavin adenine dinucleotide reduced + Ammonium + Pyruvate in the cytosol. D-Amino acid dehydrogenase (EC 1.4.99.1), encoded by dadA [ECOLIN_RS07185].
- L-alanine-D-glutamate-meso-2,6-diaminoheptanedioate-D-alanine + ATP + UDP-N-acetylmuramate → ADP + H+ + Phosphate + UDP-N-acetylmuramoyl-L-alanyl-D-gamma-glutamyl-meso-2,6-diaminopimelate-D-alanine in the cytosol. UDP-N-acetylmuramate:L-alanyl-gamma-D-glutamyl-meso-diaminopimelate-D-alanine ligase, encoded by mpl [ECOLIN_RS24560].
- UDP-N-acetylmuramoyl-L-alanyl-D-gamma-glutamyl-meso-2,6-diaminopimelate-D-alanine + H2O → D-Alanine + UDP-N-acetylmuramoyl-L-alanyl-D-gamma-glutamyl-meso-2,6-diaminopimelate in the cytosol. UDP-N-acetylmuramoyl-L-alanyl-D-gamma-glutamyl-meso-2,6-diaminopimelate-D-alanine L,D-carboxypeptidase, encoded by ldcA [ECOLIN_RS07200].
- N-Acetyl-D-glucosamine(anhydrous)N-Acetylmuramic acid + H2O → N-Acetyl-D-glucosamine + 1,6-anhydrous-N-Acetylmuramate in the cytosol. N-Acetyl-D-glucosamine(anhydrous)N-Acetylmuramyl beta -1,4-N-acetylglucosaminidase, encoded by nagZ [ECOLIN_RS06390].
- 1,6-anhydrous-N-Acetylmuramate + ATP + H2O → N-acetylmuramate 6-phosphate + ADP + H+ in the cytosol. 1,6-anhydrous-N-Acetylmuramate kinase, encoded by anmK [ECOLIN_RS09150].
- UDPgalactose + H2O → Alpha-D-Galactose 1-phosphate + UMP + 2 H+ in the periplasm. UDPgalactose pyrophosphohydrolase (EC 3.6.1.45), encoded by ushA [ECOLIN_RS02845].
- UDP-N-acetyl-D-glucosamine + H2O → N-Acetyl-D-glucosamine 1-phosphate + 2 H+ + UMP in the periplasm. UDP-N-acetyl-D-glucosamine pyrophosphohydrolase (periplasm) (EC 3.6.1.45), encoded by ushA [ECOLIN_RS02845].
- N-Acetyl-D-glucosamine 1-phosphate + H2O → N-Acetyl-D-glucosamine + Phosphate in the periplasm. N-acetyl-D-glucosamine 1-phosphatase (periplasm) (EC 3.1.3.10), no gene assigned.
- UDP-N-acetyl-D-galactosamine + H2O → N-Acetyl-D-galactosamine 1-phosphate + 2 H+ + UMP in the periplasm. UDP-N-acetyl-D-galactosamine pyrophosphohydrolase (periplasm) (EC 3.6.1.45), encoded by ushA [ECOLIN_RS02845].
- N-Acetyl-D-galactosamine 1-phosphate + H2O → N-Acetyl-D-galactosamine + Phosphate in the periplasm. N-acetyl-D-galactosamine 1-phosphatase (periplasm) (EC 3.1.3.10), no gene assigned.
- H2O + UDP-D-glucuronate → D-Glucuronate 1-phosphate + 2 H+ + UMP in the periplasm. UDP-D-glucuronate pyrophosphohydrolase (periplasm), encoded by ushA [ECOLIN_RS02845].
- D-Glucuronate 1-phosphate + H2O → D-Glucuronate + Phosphate in the periplasm. Glucuronate 1-phosphate phosphatase (periplasm), no gene assigned.
- Flavin adenine dinucleotide reduced + 2 Ferrichrome → Flavin adenine dinucleotide oxidized + 2 Fe2+ + 2 Ferrichrome minus Fe(III) + 2 H+ in the cytosol. Ferrichrome reductase, no gene assigned.
- 2 Ferrichrome + Reduced FMN → 2 Fe2+ + 2 Ferrichrome minus Fe(III) + FMN + 2 H+ in the cytosol. Ferrichrome reductase, no gene assigned.
- Ferrichrome minus Fe(III) + Iron (Fe3+) → Ferrichrome in the extracellular space. Ferrichrome Fe(III)-loading reaction (spontaneous), spontaneous (no gene).
- 2 Aerobactin + Flavin adenine dinucleotide reduced → 2 Aerobactin minus Fe3 + Flavin adenine dinucleotide oxidized + 2 Fe2+ + 2 H+ in the cytosol. Aerobactin reductase, no gene assigned.
- 2 Aerobactin + Reduced FMN → 2 Aerobactin minus Fe3 + 2 Fe2+ + FMN + 2 H+ in the cytosol. Aerobactin reductase, no gene assigned.
- 2,3-diaminopropionate + H2O → 2 Ammonium + Pyruvate in the cytosol. 2,3-diaminopropionate amonnia lyase (EC 4.3.1.15), encoded by ygeX [ECOLIN_RS16005].
- Aerobactin minus Fe3 + Iron (Fe3+) → Aerobactin in the extracellular space. Aerobactin Fe-loading reaction (spontaneous), spontaneous (no gene).
- Iron (Fe3+) + Ferroxamine minus Fe(3) → Generic ferrioxamine-Fe-III in the extracellular space. Ferroxamine Fe3-loading reaction (spontaneous), spontaneous (no gene).
- H2O + Lactose → D-Galactose + D-Glucose in the periplasm. B-galactosidase (EC 3.2.1.23, 3.2.1.108), encoded by bglX [ECOLIN_RS12490].
- Sn-Glycero-3-phospho-1-inositol + H2O → Glycerol 3-phosphate + H+ + Myo-Inositol in the periplasm. Glycerophosphodiester phosphodiesterase (Glycerophosphoinositol) (EC 3.1.4.44), encoded by glpQ [ECOLIN_RS13055].
- Flavin adenine dinucleotide reduced + 2 Generic ferrioxamine-Fe-III → Flavin adenine dinucleotide oxidized + 2 Fe2+ + 2 Ferroxamine minus Fe(3) + 2 H+ in the cytosol. Ferroxamine reductase, encoded by fhuF [ECOLIN_RS25060].
- 2 Generic ferrioxamine-Fe-III + Reduced FMN → 2 Fe2+ + 2 Ferroxamine minus Fe(3) + FMN + 2 H+ in the cytosol. Ferroxamine reductase, encoded by fhuF [ECOLIN_RS25060].
- L-Threonine O-3-phosphate + H2O → Phosphate + L-Threonine in the periplasm. Phospho-L-threonine phosphatase (periplasmic) (EC 3.1.3), encoded by aphA [ECOLIN_RS23470] or phoA [ECOLIN_RS02330].
- 2 Fe-enterobactin + Reduced FMN → 2 Enterochelin + 2 Fe2+ + FMN + 2 H+ in the cytosol. Fe-enterobactin reduction (Fe(III)-unloading), no gene assigned.
- Flavin adenine dinucleotide reduced + 2 Fe(III)hydroxamate → Flavin adenine dinucleotide oxidized + 2 Fe2+ + 2 Fe(III)hydoxamate, unloaded + 2 H+ in the cytosol. Fe(III)hydroxamate reductase, no gene assigned.
- Enterochelin + Iron (Fe3+) → Fe-enterobactin in the extracellular space. Enterobactin Fe(III) binding (spontaneous), spontaneous (no gene).
- Iron (Fe3+) + Fe(III)hydoxamate, unloaded → Fe(III)hydroxamate in the extracellular space. Fe(III) hydroxamate Fe-loading reaction (spontaneaous), spontaneous (no gene).
- H2O + Alpha-D-Ribose 5-phosphate → D-Ribose + Phosphate in the periplasm. Ribose 5-phosphate phosphatase, encoded by aphA [ECOLIN_RS23470] or phoA [ECOLIN_RS02330].
- H2O + Phosphotyrosine → Phosphate + L-Tyrosine in the periplasm. Phospho-L-tyrosine phosphatase (periplasmic), encoded by aphA [ECOLIN_RS23470].
- ATP + Alpha-D-Ribose 1-phosphate → D-Ribose 1,5-bisphosphate + ADP + H+ in the cytosol. Ribose 1-phosphokinase, no gene assigned.
- Octadecenoyl-CoA (n-C18:1CoA) + H2O → Octadecenoate (n-C18:1) + Coenzyme A + H+ in the cytosol. Fatty-acid-CoA thioesterase (octadecenoate), encoded by tesB [ECOLIN_RS02705].
- H2O + Tetradecanoyl-CoA (n-C14:0CoA) → Coenzyme A + H+ + Tetradecanoate (n-C14:0) in the cytosol. Fatty-acid-CoA thioesterase (tetradecanoate) (EC 3.1.2.2), encoded by tesB [ECOLIN_RS02705].
- 2 Coprogen + Flavin adenine dinucleotide reduced → 2 Coprogen unloaded (no Fe(III)) + Flavin adenine dinucleotide oxidized + 2 Fe2+ + 2 H+ in the cytosol. Coprogen(Fe(III)) reductase, no gene assigned.
- 2 Coprogen + Reduced FMN → 2 Coprogen unloaded (no Fe(III)) + 2 Fe2+ + FMN + 2 H+ in the cytosol. Coprogen(Fe(III)) reductase, no gene assigned.
- 1,4-alpha-D-glucan → Maltohexaose in the cytosol. Alpha-amylase, encoded by amyA [ECOLIN_RS11000].
- 1,4-alpha-D-glucan → Maltohexaose in the periplasm. Alpha-amylase (periplasm), encoded by malS [ECOLIN_RS20420].
- Coprogen unloaded (no Fe(III)) + Iron (Fe3+) → Coprogen in the extracellular space. Coprogen Fe-loading reaction (spontaneaous), spontaneous (no gene).
- ATP + H2O + H+ → ITP + Ammonium in the cytosol. ATP amine hydrolysis (spontaneous) (EC 3.5.4.17, 3.5.4.18), spontaneous (no gene).
- ITP + AMP ⇌ IDP + ADP in the cytosol. Adentylate kinase (ITP), encoded by adk [ECOLIN_RS02815].
- GTP + H2O + H+ → XTP + Ammonium in the cytosol. GTP amine hydrolysis (spontaneous), spontaneous (no gene).
- H2O + XTP → XDP + H+ + Phosphate in the cytosol. Nucleoside-triphosphatase (XTP) (EC 3.6.1), encoded by yjjX [ECOLIN_RS25220].
- H2O + D-Mannose 6-phosphate → D-Mannose + Phosphate in the cytosol. Mannose 6-phosphate phosphatase, encoded by ybiV [ECOLIN_RS04375] or hxpB [ECOLIN_RS09640] or yidA [ECOLIN_RS21290] or yigL [ECOLIN_RS21965].
- GDP-D-mannose + H2O → GDP + H+ + D-Mannose in the cytosol. GDP-mannose mannosyl hydrolase, encoded by gmm [ECOLIN_RS12085].
- ATP + GDP → AMP + H+ + Guanosine 3',5'-bis(diphosphate) in the cytosol. GDP diphosphokinase (EC 2.7.6.5), encoded by relA [ECOLIN_RS15515] or spoT [ECOLIN_RS20790].
- DIMP C10H12N4O7P + H2O → Deoxyinosine + Phosphate in the cytosol. 5'-nucleotidase (dIMP), encoded by umpG [ECOLIN_RS15345] or yfbR [ECOLIN_RS13300] or yrfG [ECOLIN_RS19410] or yfdR [ECOLIN_RS10640].
- H+ + Nicotinamide adenine dinucleotide phosphate - reduced + Ubiquinone-8 → Nicotinamide adenine dinucleotide phosphate + Ubiquinol-8 in the cytosol. NADPH Quinone Reductase (Ubiquinone-8), encoded by mdaB [ECOLIN_RS17450].
- Galactofuranosyl-glucosyl-O-acetyl-rhamanosyl-N-acetylglucosamyl-undecaprenyl diphosphate + UDPglucose → O16 antigen undecaprenyl diphosphate + H+ + UDP in the cytosol. Glucosyltransferase II (LPS O16 antigen biosynthesis), no gene assigned.
- Glycerophosphoserine + H2O → Glycerol 3-phosphate + H+ + L-Serine in the periplasm. Glycerophosphodiester phosphodiesterase (Glycerophosphoserine) (EC 3.1.4.46), encoded by glpQ [ECOLIN_RS13055].
- N-Acetyl-D-glucosamine(anhydrous)N-Acetylmuramyl-tetrapeptide + H2O → D-Alanine + N-Acetyl-D-glucosamine(anhydrous)N-Acetylmuramyl-tripeptide in the cytosol. N-Acetyl-D-glucosamine(anhydrous)N-Acetylmuramyl-tetrapeptide L,D-carboxypeptidase, encoded by ldcA [ECOLIN_RS07200].
- N-Acetyl-D-glucosamine(anhydrous)N-Acetylmuramyl-tripeptide + H2O → L-alanine-D-glutamate-meso-2,6-diaminoheptanedioate + N-Acetyl-D-glucosamine(anhydrous)N-Acetylmuramic acid in the cytosol. N-Acetyl-D-glucosamine(anhydrous)N-Acetylmuramyl-tripeptide amidase, encoded by ampD [ECOLIN_RS00590].
- N-Acetyl-D-glucosamine(anhydrous)N-Acetylmuramyl-tripeptide + H2O → N-Acetyl-D-glucosamine + 1,6-anhydrous-N-Acetylmuramyl-tripeptide in the cytosol. N-Acetyl-D-glucosamine(anhydrous)N-Acetylmuramyl-tripeptide beta -1,4-N-acetylglucosaminidase, encoded by nagZ [ECOLIN_RS06390].
- 1,6-anhydrous-N-Acetylmuramyl-tripeptide + H2O → 1,6-anhydrous-N-Acetylmuramate + L-alanine-D-glutamate-meso-2,6-diaminoheptanedioate in the cytosol. Anhydrous-N-Acetylmuramyl-tripeptide amidase, encoded by ampD [ECOLIN_RS00590].
- ATP + Diphosphate → ADP + Inorganic triphosphate in the cytosol. Polyphosphate kinase, encoded by ppk [ECOLIN_RS14200].
- D-Lactaldehyde + H+ + Nicotinamide adenine dinucleotide phosphate - reduced → (R)-Propane-1,2-diol + Nicotinamide adenine dinucleotide phosphate in the cytosol. Propane-1,2-diol:NADP+ 1-oxidoreductase (EC 1.1.1), encoded by yahK [ECOLIN_RS02125].
- D-Lactaldehyde + H+ + Nicotinamide adenine dinucleotide - reduced ⇌ (R)-Propane-1,2-diol + Nicotinamide adenine dinucleotide in the cytosol. Lacaldehyde reductase (R-propane-1,2-diol forming) (EC 1.1.1.77), no gene assigned.
- DIMP C10H12N4O7P + H2O → Deoxyinosine + Phosphate in the periplasm. 5'-nucleotidase (dIMP) (periplasm), encoded by ushA [ECOLIN_RS02845] or aphA [ECOLIN_RS23470].
- Trans-Aconitate + S-Adenosyl-L-methionine → E-3-carboxy-2-pentenedioate 6-methyl ester + S-Adenosyl-L-homocysteine in the cytosol. Trans-aconitate methyltransferase (EC 2.1.1.144), encoded by tam [ECOLIN_RS08675].
- N-Methyltryptophan + H2O + O2 → Formaldehyde + Hydrogen peroxide + L-Tryptophan in the cytosol. N-methyltryptophan oxidase (EC 1.5.3.2), encoded by solA [ECOLIN_RS06145].
- H2O + NMN → H+ + Nicotinamide + Alpha-D-Ribose 5-phosphate in the cytosol. NMN nucleosidase (EC 3.2.2.14), no gene assigned.
- L-Allo-threonine → Acetaldehyde + Glycine in the cytosol. L-allo-Threonine Aldolase, encoded by glyA [ECOLIN_RS14440] or ltaE [ECOLIN_RS04630].
- ATP + Phosphate → ADP + Diphosphate in the cytosol. Polyphosphate kinase, encoded by ppk [ECOLIN_RS14200].
- 2,5-diketo-D-gluconate + H+ + Nicotinamide adenine dinucleotide - reduced → 5-Dehydro-D-gluconate + Nicotinamide adenine dinucleotide in the cytosol. 2,5-diketo-D-gluconate reductase (NADH), encoded by ghrB [ECOLIN_RS20330].
- Galactosyl-glucosyl-inner core oligosaccharide lipid A + UDPglucose → Glucosyl-galactosyl-glucosyl-inner core oligosaccharide lipid A + H+ + UDP in the cytosol. Glucosyltransferase II (LPS core synthesis), encoded by waaO [ECOLIN_RS20685].
- Glucosyl-galactosyl-glucosyl-inner core oligosaccharide lipid A + UDPglucose → Glucosyl-glucosyl-galactosyl-glucosyl-inner core oligosaccharide lipid A + H+ + UDP in the cytosol. Glucosyltransferase III (LPS core synthesis), encoded by waaJ [ECOLIN_RS20680].
- Glycerol 2-phosphate + H2O → Glycerol + Phosphate in the periplasm. Glycerol 2-phosphate phosphatase (periplasmic) (EC 3.1.3.19), encoded by aphA [ECOLIN_RS23470] or phoA [ECOLIN_RS02330].
- 2 Phosphatidylglycerol (dioctadecanoyl, n-C18:0) ⇌ Cardiolipin (tetraoctadecanoyl, n-C18:0) + Glycerol in the periplasm. Cardiolipin synthase (periplasmic, n-C18:0), encoded by clsA [ECOLIN_RS07540] or clsB [ECOLIN_RS04205].
- Cardiolipin (tetraoctadecanoyl, n-C18:0) + H2O → H+ + 1,2-dioctadecanoyl-sn-glycerol 3-phosphate + Phosphatidylglycerol (dioctadecanoyl, n-C18:0) in the periplasm. Cardiolipin hydrolase (periplasm, n-C18:0), no gene assigned.
- 1,2-dioctadecanoyl-sn-glycerol 3-phosphate + H2O → 1,2-Diacyl-sn-glycerol (dioctadecanoyl, n-C18:0) + Phosphate in the periplasm. Phosphatidate phosphatase (periplasmic, n-C18:0), encoded by pgpB [ECOLIN_RS07715].
- H2O + 1,2-dioctadecanoyl-sn-glycerol 3-phosphate → 1-octadecanoyl-sn-glycerol 3-phosphate + H+ + Octadecanoate (n-C18:0) in the periplasm. Phospholipase A2 (phosphatidate, n-C18:0) (periplasm) (EC 3.1.1.4), encoded by pldA [ECOLIN_RS21930].
- 1-octadecanoyl-sn-glycerol 3-phosphate + H2O → Glycerol 3-phosphate + H+ + Octadecanoate (n-C18:0) in the periplasm. Lysophospholipase L1 (2-acylglycerophosphotidate, n-C18:0) (periplasm) (EC 3.1.1.5), encoded by tesA [ECOLIN_RS02920].
- H2O + 1,2-dioctadecanoyl-sn-glycerol 3-phosphate → 2-octadecanoyl-sn-glycerol 3-phosphate + Octadecanoate (n-C18:0) in the periplasm. Phospholipase A1 (phosphatidate, n-C18:0) (periplasm) (EC 3.1.1.32), encoded by pldA [ECOLIN_RS21930].
- H2O + Phosphatidylglycerol (dioctadecanoyl, n-C18:0) → 2-Acyl-sn-glycero-3-phosphoglycerol (n-C18:0) + H+ + Octadecanoate (n-C18:0) in the periplasm. Phospholipase A1 (phosphatidylglycerol, n-C18:0) (periplasm), encoded by pldA [ECOLIN_RS21930].
- H2O + Phosphatidylglycerol (dioctadecanoyl, n-C18:0) → 1-Acyl-sn-glycero-3-phosphoglycerol (n-C18:0) + H+ + Octadecanoate (n-C18:0) in the periplasm. Phospholipase A2 (phosphatidylglycerol, n-C18:0) (periplasm), encoded by pldA [ECOLIN_RS21930].
- 1-Acyl-sn-glycero-3-phosphoglycerol (n-C18:0) + H2O → Glycerophosphoglycerol + H+ + Octadecanoate (n-C18:0) in the periplasm. Lysophospholipase L1 (2-acylglycerophosphoglycerol, n-C18:0) (periplasm), encoded by tesA [ECOLIN_RS02920].
- Glycerophosphoglycerol + H2O → Glycerol 3-phosphate + Glycerol + H+ in the periplasm. Glycerophosphodiester phosphodiesterase (Glycerophosphoglycerol) (EC 3.1.4.46), encoded by glpQ [ECOLIN_RS13055].
- 2 Phosphatidylglycerol (dioctadec-11-enoyl, n-C18:1) ⇌ Cardiolipin (tetraoctadec-11-enoyl, n-C18:1) + Glycerol in the periplasm. Cardiolipin synthase (periplasmic, n-C18:1), encoded by clsA [ECOLIN_RS07540] or clsB [ECOLIN_RS04205].
- Cardiolipin (tetraoctadec-11-enoyl, n-C18:1) + H2O → H+ + 1,2-dioctadec-11-enoyl-sn-glycerol 3-phosphate + Phosphatidylglycerol (dioctadec-11-enoyl, n-C18:1) in the periplasm. Cardiolipin hydrolase (periplasm, n-C18:1), no gene assigned.
- H2O + 1,2-dioctadec-11-enoyl-sn-glycerol 3-phosphate → 2-octadec-11-enoyl-sn-glycerol 3-phosphate + Octadecenoate (n-C18:1) in the periplasm. Phospholipase A1 (phosphatidate, n-C18:1) (periplasm), encoded by pldA [ECOLIN_RS21930].
- H2O + 1,2-dioctadec-11-enoyl-sn-glycerol 3-phosphate → 1-octadec-11-enoyl-sn-glycerol 3-phosphate + H+ + Octadecenoate (n-C18:1) in the periplasm. Phospholipase A2 (phosphatidate, n-C18:1) (periplasm), encoded by pldA [ECOLIN_RS21930].
- 1-octadec-11-enoyl-sn-glycerol 3-phosphate + H2O → Glycerol 3-phosphate + H+ + Octadecenoate (n-C18:1) in the periplasm. Lysophospholipase L1 (2-acylglycerophosphotidate, n-C18:1) (periplasm), encoded by tesA [ECOLIN_RS02920].
- H2O + 1,2-dioctadec-11-enoyl-sn-glycerol 3-phosphate → 1,2-Diacyl-sn-glycerol (dioctadec-11-enoyl, n-C18:1) + Phosphate in the periplasm. Phosphatidate phosphatase (periplasmic, n-C18:1), encoded by pgpB [ECOLIN_RS07715].
- H2O + Phosphatidylglycerol (dioctadec-11-enoyl, n-C18:1) → 2-Acyl-sn-glycero-3-phosphoglycerol (n-C18:1) + H+ + Octadecenoate (n-C18:1) in the periplasm. Phospholipase A1 (phosphatidylglycerol, n-C18:1) (periplasm), encoded by pldA [ECOLIN_RS21930].